Reaction: Cbl + H(+) + methyl-coenzyme M = coenzyme M + Methylcobalamin
Mass and charge balanced.
Compounds:
- Cbl (MNXM1104756; seedM:cpd00635), C62H87CoN13O14P, charge -2, SMILES CC1=C(C)C=C2C(=C1)N1C=[N+]2[C@H]2O[C@H](CO)[C@@H](OP(=O)([O-])O[C@H](C)CNC(=O)CC[C@@]3(C)C4=C(C)C5=[N+]6C(=CC7=C(CCC(N)=O)[C@](C)(CC(N)=O)C8=C(C)C9=[N+]%10[C@@](C)([C@@H]([C@@H]3CC(N)=O)N4[Co-4]16%10N78)[C@@](C)(CC(N)=O)[C@@H]9CCC(N)=O)C(C)(C)[C@@H]5CCC(N)=O)[C@H]2O
- H(+) (MNXM1; mnx:PROTON), H, charge 1, SMILES [H+]
- methyl-coenzyme M (MNXM671; chebi:58286), C3H7O3S2, charge -1, SMILES CSCCS(=O)(=O)[O-]
- coenzyme M (MNXM399; chebi:58319), C2H5O3S2, charge -1, SMILES O=S(=O)([O-])CCS
- Methylcobalamin (MNXM727391; seedM:cpd12878), C63H90CoN13O14P, charge -1, SMILES CC1=C(C)C=C2C(=C1)N1C=[N+]2[C@H]2O[C@H](CO)[C@@H](OP(=O)([O-])O[C@H](C)CNC(=O)CC[C@@]3(C)C4=C(C)C5=[N+]6C(=CC7=C(CCC(N)=O)[C@](C)(CC(N)=O)C8=C(C)C9=[N+]%10[C@@](C)([C@@H]([C@@H]3CC(N)=O)N4[Co-3]16%10(C)N78)[C@@](C)(CC(N)=O)[C@@H]9CCC(N)=O)C(C)(C)[C@@H]5CCC(N)=O)[C@H]2O

The same reaction in each source database:
- SABIO-RK: 2-Mercaptoethanesulfonate + Methylcobalamin = Cob(I)alamin + 2-(Methylthio)ethanesulfonate

Names: methylated-thiol--coenzyme M methyltransferase
EC numbers: 2.1.1.251 (methylated-thiol--coenzyme M methyltransferase)
Source identifiers: SABIO-RK 14562
MetaNetX MNXR172408
